Caption: Effect of probiotics on intestine. SCFA: short-chain fatty acids; PI3K/AKT: phosphoinositide 3-kinase/phosphorylated protein kinase B signalling pathway; GPR43/41: G protein-coupled receptor 43/41; GLP-1: glucagon-like polypeptide-1; TLR4: toll-like receptor 4; TLR2: toll-like receptor 2; TNF-α: tumour necrosis factor alpha; IL-6: interleukin-6; GLUT2: glucose transporter 2; GLUT5: glucose transporter 5; SGLT1: sodium-glucose cotransporter 1; ↓: decrease; ↑: increase; *, ", ^, °, #: each symbol stands for a different probiotic effect, which has a corresponding effect on glucose metabolism and homeostasis.
Paper: Probiotic Mechanisms Affecting Glucose Homeostasis: A Scoping Review. Maša Pintarič, et al. Life (Basel). 2022 Aug;12(8):1187. PMC9409775, F5
Pathway figure: Probiotic Mechanisms Affecting Glucose Homeostasis: A Scoping Review
